Pathway figure: Cellular canonical pathways represented by differentially expressed proteins between sarcoidosis and controls implementing Overlapping Canoncial Pathway functionality in IPA
Paper: Novel protein pathways in development and progression of pulmonary sarcoidosis. Maneesh Bhargava, et al. Sci Rep. 2020;10:13282. PMC7413390, F2
Automatic matches of the figure's words to Homo sapiens gene names (unchecked): CENPM, RXRB, RXRG, RXRA, CXCL8, ILK, RHOA

Caption: Cellular canonical pathways represented by differentially expressed proteins between sarcoidosis and controls implementing Overlapping Canoncial Pathway functionality in IPA. The 273 differentially expressed proteins map to thirty statistically significant canonical pathways. Each canonical pathway is represented as a node. The edges indicated at least two common proteins between the nodes to indicate shared biological function. Three clusters of overlapping pathways were identified. A larger cluster of overlapping canonical pathways includes diverse biological functions including IL-8, ILK, RhoA signaling, caveolin and clathrin-mediated endocytic signaling, NRF2-mediated oxidant response signaling and glucocorticoid receptor signaling (Panel A). The other two of have limited number of nodes and are involved in metabolic functions (Panels B, C).
